Phosphonoformyl-CMP (cpd17931) in ModelSEED biochemistry

formula C10H12N3O12P2, charge -3; SMILES Nc1ccn([C@@H]2O[C@H](COP(=O)([O-])OP(=O)([O-])C(=O)[O-])[C@@H](O)[C@H]2O)c(=O)n1; InChIKey UKMKGKZFTWPAOJ-XVFCMESISA-K

Synonyms: 5'-O-{[(carboxylatophosphinato)oxy]phosphinato}cytidine; CMP-5'-phosphonoformate; phosphonoformate-CMP

KEGG C17945; MetaCyc CPD-11737; ChEBI 91255

Formed in:
- CTP + H+ + Foscarnet <=> PPi + Phosphonoformyl-CMP (rxn14100, EC 2.7.7.93)
Consumed in:
- 3-Phosphoglycerate + Phosphonoformyl-CMP <=> Phosphate + CMP + H+ + Carboxyphosphonoenolpyruvate (rxn15842)
- H2O + 3-Phosphoglycerate + Phosphonoformyl-CMP <=> Phosphate + CMP + H+ + 2-phosphono-formylglycerate (rxn21146)